Ingenuity Pathway Analysis Network
Gene expression changes in mononuclear cells in patients with metabolic syndrome after acute intake of phenol-rich virgin olive oil. Antonio Camargo, et al. BMC Genomics. 2010;11:253-253. PMC2874810, F3

Ingenuity Pathway Analysis Network. Network of phenol-rich VOO modulated genes. Gray symbols denote that the gene was found over-expressed or under-expressed by phenols in microarrays analysis.

Text mining of the figure suggests these Homo sapiens genes: OSM, IL1B, CXCL2, AREG, EREG, CCL3, NAMPT, NPHS2, GRIA4, PSAP, TLR7, LRRC4C, CD59, EGF, FN1, CXCR4, CASR, SDCBP, CNTNAP3, RAP1GAP, SLC16A3, CCR2, IFIT3, RGS1, PVALB, DIAPH3, SOD2, KCNV2, PTGS2, CPVL, TNNC2, SOCS3, PHACTR1, TRIM29, FAM167A, IER2, CYCS, CSTA, SGK1, TRIB1, NFKBIA, CA1, RASGEF1B, DUSP1, DUSP2, PER1, KLF6, ZFP36, JUNB, EGR3, NFKBIZ, GPS2, MXD1, EGR1, FOSB, HOXB13, EGR2
Text mining of the figure suggests these Mus musculus genes: Osm, Il1b, Cxcl2, Areg, Ereg, Ccl3, Nampt, Nphs2, Gria4, Psap, Tlr7, Lrrc4c, Egf, Fn1, Cxcr4, Casr, Sdcbp, Cntnap3, Rap1gap, Slc16a3, Ccr2, Ifit3, Rgs1, Pvalb, Diaph3, Sod2, Kcnv2, Ptgs2, Cpvl, Tnnc2, Socs3, Phactr1, Trim29, Fam167a, Ier2, Cycs, Sgk1, Trib1, Nfkbia, Rasgef1b, Dusp1, Dusp2, Per1, Klf6, Zfp36, Junb, Egr3, Nfkbiz, Gps2, Mxd1, Egr1, Fosb, Hoxb13, Egr2
